MAS1
Organism: Homo sapiens
Protein name: Proto-oncogene Mas

Ligands in cell-cell communication lists:
1. AGT (Angiotensinogen): listed by Baccin 2019 (via LIANA), CellChatDB (via LIANA), CellChatDB v2, CellTalkDB, Cellinker (via LIANA), ConnectomeDB2025, EMBRACE (via LIANA), HPMR (via LIANA), LIANA consensus, LRdb, NicheNet v1, NicheNet v2, OmniPath ligrecextra, Ramilowski 2015, connectomeDB2020, iTALK; AGT signalling; secreted signaling; KEGG: hsa04080; secreted ligand; inferred from the human pair; literature supported; stimulation; PMID 26198319, 32196115, 12829792
2. NPFF (Pro-FMRFamide-related neuropeptide FF): listed by ConnectomeDB2025, NicheNet v1, NicheNet v2; PMID 25068582